A human disease entry

[Genes]
  GP1BA (glycoprotein Ib platelet subunit alpha)
  GP1BB (glycoprotein Ib platelet subunit beta)
  GP9 (glycoprotein IX platelet)

[Pathways]
  Platelet activation (hsa04611)
  ECM-receptor interaction (hsa04512)
  Hematopoietic cell lineage (hsa04640)

The disease described above: Bernard-Soulier syndrome
KEGG disease H00224
Also called: Giant platelet syndrome
Category: Hematologic disease

Bernard-Soulier syndrome (BSS) is a bleeding disorder caused by a defect in or deficiency of the platelet membrane von Willebrand factor receptor which is composed of 4 proteins, GP1BA, GP1BB, GP9 and GP5. The clinical feature is characterized by variable thrombocytopenia and large defective platelets.

[Parent group]
  Macrothrombocytopenia

[Classification]
  Human diseases in ICD-11 classification > 03 Diseases of the blood or blood-forming organs > Coagulation defects, purpura or other haemorrhagic or related conditions > 3B62  Qualitative platelet defects

[Cross-references]
  ICD-11: 3B62.01
  MeSH: D001606
  OMIM: 231200 153670

[References]
  Pham A and Wang J. Bernard-Soulier syndrome: an inherited platelet disorder. Arch Pathol Lab Med 131:1834-6 (2007) doi:10.1043/1543-2165(2007)131[1834:BSAIPD]2.0.CO;2
  Lanza F. Bernard-Soulier syndrome (hemorrhagiparous thrombocytic dystrophy). Orphanet J Rare Dis 1:46 (2006) doi:10.1186/1750-1172-1-46
  Miller JL et al. Mutation of leucine-57 to phenylalanine in a platelet glycoprotein Ib alpha leucine tandem repeat occurring in patients with an autosomal dominant variant of Bernard-Soulier disease. Blood 79:439-46 (1992) PMID:1730088 [GP1BA]
  Ludlow LB et al. Identification of a mutation in a GATA binding site of the platelet glycoprotein Ibbeta promoter resulting in the Bernard-Soulier syndrome. J Biol Chem 271:22076-80 (1996) PMID:8703016 [GP1BB]
  Noris P et al. A phenylalanine-55 to serine amino-acid substitution in the human glycoprotein IX leucine-rich repeat is associated with Bernard-Soulier syndrome. Br J Haematol 97:312-20 (1997) PMID:9163595 [GP9]
